MNXR204117: reaction in the MetaNetX namespace

Reaction: acetaminophen-glutathione-conjugate [side 1] + H(+) [side 1] + ADP [side 1] + phosphate [side 1] = acetaminophen-glutathione-conjugate [side 2] + ATP [side 1] + H2O [side 1]
Mass and charge balanced. Transport between compartments.

The same reaction in each source database:
- VMH ACMPGLUTthc: Water [cytosol] + ATP [cytosol] + acetaminophen-glutathione-conjugate [extracellular] => h [cytosol] + ADP [cytosol] + hydrogenphosphate [cytosol] + acetaminophen-glutathione-conjugate [cytosol]
